STX6: pathway-derived functional interactions
Reactome functional interaction network. Organism: Homo sapiens.

- STX6 is acted on by [activation] RAB43.
- STX6 is functionally linked, without direction, to [same complex, shared input] ARFRP1, ARL1, COG1, COG2, COG3, COG4, COG5, COG6, COG7, COG8, GCC1, GCC2, GOLGA1, GOLGA4, NAPA, NSF, RAB6A, RGP1, RIC1, SYS1, TMF1, VAMP4, VPS51, VPS52, VPS53, VPS54.
- STX6 is functionally linked, without direction, to [same complex] STX16, VTI1A.